EC 4.2.3.70: patchoulol synthase (BRENDA)
Reaction: (2E,6E)-farnesyl diphosphate + H2O = patchoulol + diphosphate
Class: Lyases > Carbon-oxygen lyases > Acting on phosphates
Synonyms: PTS, TPS, TPS177
MetaCyc pathways: patchoulol biosynthesis

Protein:
- Pogostemon cablin [Croteau 1987, Munck 1990, Faraldos 2010, Yu 2015]
- Q49SP3; Pogostemon cablin [Deguerry 2006, Albertsen 2011, Hartwig 2014, Henke 2018, Lauersen 2016, Gruchattka 2015]
- Q49SP3 (Indian Patchouli); Pogostemon cablin [Frister 2015]

Natural substrates and products:
- (2E,6E)-farnesyl diphosphate -> (-)-patchoulol + diphosphate; Pogostemon cablin [Yu 2015]
- (2E,6E)-farnesyl diphosphate -> patchoulol + diphosphate; Pogostemon cablin [Henke 2018, Lauersen 2016, Gruchattka 2015]
- (2E,6Z)-farnesyl diphosphate -> patchoulol + diphosphate; Pogostemon cablin [Frister 2015]
- (2Z,6E)-farnesyl diphosphate -> patchoulol + diphosphate; Pogostemon cablin [Frister 2015]

Substrates and products:
- no activity with geranylgeranyl diphosphate; Pogostemon cablin [Frister 2015]
- (2E,6E)-farnesyl diphosphate + H2O -> patchoulol + diphosphate (hydride shift mechanism, no indication that germacrene and bulnesene are intermediates); Pogostemon cablin [Croteau 1987]
- (2E,6E)-farnesyl diphosphate + H2O -> patchoulol + diphosphate (product: further products are cyclic olefins alpha- and beta-patchoulene, alpha-bulnesene, and alpha-guiaene); Pogostemon cablin [Munck 1990]
- (2E,6E)-farnesyl diphosphate + H2O -> patchoulol + diphosphate (product: main product of recombinant enzyme is germacrene A, additional formation of + alpha-bulnesene); Pogostemon cablin [Hartwig 2014]
- (2E,6E)-farnesyl diphosphate + H2O -> patchoulol + diphosphate (product: plus at least 13 additional sesquiterpene products); Pogostemon cablin [Deguerry 2006]
- (2E,6E)-farnesyl diphosphate + H2O -> patchoulol + diphosphate (reaction proceeds via an exocyclic [7,10:1,5]patchoul-4(12)-ene intermediate. Occurrence of a 1,3-hydride shift across the 5-membered ring); Pogostemon cablin [Faraldos 2010]
- Geranyl diphosphate -> ?; Pogostemon cablin [Frister 2015]
- neryl diphosphate -> ?; Pogostemon cablin [Frister 2015]

Metals and ions:
- divalent cation required; Pogostemon cablin [Deguerry 2006]
- no activity with Ca2+, Ba2+, Mn2+, Ni2+, Co2+and Cu2+; Pogostemon cablin [Frister 2015]
- other divalent metal ions than Mg2+ are ineffective; Pogostemon cablin [Munck 1990]
- Mg2+ (absolutely required); Pogostemon cablin [Hartwig 2014]
- Mg2+ (preferred, maximum activity at 1 mM); Pogostemon cablin [Deguerry 2006]
- Mg2+ (required); Pogostemon cablin [Frister 2015]
- Mg2+ (required, KM-value 1.7 mM, other divalent metal ions are ineffective); Pogostemon cablin [Munck 1990]
- Mn2+ (may substitute for Mn2+ at 0.1 mM, inhibitory above); Pogostemon cablin [Deguerry 2006]

Inhibitors (-):
- Mn2+ (may substitute for Mn2+ at 0.1 mM, inhibitory above); Pogostemon cablin [Deguerry 2006]

KM:
- 0.00445 mM for (2E,6E)-farnesyl diphosphate (pH 7.0, 30°C); Pogostemon cablin [Deguerry 2006]
- 0.0068 mM for (2E,6E)-farnesyl diphosphate (pH 6.5, temperature not specified in the publication); Pogostemon cablin [Munck 1990]
- 0.008 mM for (2Z,6E)-farnesyl diphosphate (at pH 7.3 and 38°C); Pogostemon cablin [Frister 2015]

kcat:
- 0.00043 s-1 for (2E,6E)-farnesyl diphosphate (pH 7.0, 30°C); Pogostemon cablin [Deguerry 2006]
- 0.072 s-1 for (2Z,6E)-farnesyl diphosphate (at pH 7.3 and 38°C); Pogostemon cablin [Frister 2015]

kcat/KM:
- 9 mM-1 s-1 for (2Z,6E)-farnesyl diphosphate (at pH 7.3 and 38°C); Pogostemon cablin [Frister 2015]

Specific activity:
- 180 µmol/min/mg (pH 6.5, temperature not specified in the publication); Pogostemon cablin [Munck 1990]

Expression:
- up-regulated (the expression level of the enzyme is rising drastically with plant aging (5fold increased expression after 10 month of aging)); Pogostemon cablin [Yu 2015]

Localisation:
- cytoplasm; Pogostemon cablin [Lauersen 2016]
- soluble; Pogostemon cablin [Hartwig 2014]

Source tissue:
- leaf; Pogostemon cablin [Croteau 1987, Munck 1990]

Variants:
- construction of several fusion protein variants in which farnesyl diphosphate synthase of yeast has been coupled to patchoulol synthase of plant origin. patchoulol synthase can be extended N- and C-terminally with farnesyl diphosphate synthase and retain activity in vivo. Expression of the fusion proteins in Saccharomyces cerevisiae increases the production of patchoulol up to 2-fold; Pogostemon cablin [Albertsen 2011]
- fusion to thioredoxin and careful codon optimization of the eukaryotic sequence improves solubl expression on average by 42% in comparison to an unoptimized, His-tagged construct; Pogostemon cablin [Hartwig 2014]
- use of a bifunctional enzymatic chimera composed as a fusion between farnesyl diphosphate synthase from yeast and patchoulol synthase from patchouli improves patchoulol production compared to that with the use of free enzymes up to 2fold. The effect is additive to improvements obtained by traditional metabolic engineering; Pogostemon cablin [Albertsen 2011]

Subunits:
- x * 55000, SDS-PAGE; Pogostemon cablin [Deguerry 2006]
- dimer (2 * 40000, SDS-PAGE); Pogostemon cablin [Munck 1990]

Molecular weight:
- 40000 Da (2 * 40000, SDS-PAGE); Pogostemon cablin [Munck 1990]
- 55000 Da (x * 55000, SDS-PAGE); Pogostemon cablin [Deguerry 2006]
- 80000 Da (gel filtration); Pogostemon cablin [Munck 1990]

pH optimum:
- 6.7; Pogostemon cablin [Munck 1990]
- 7-7.5; Pogostemon cablin [Deguerry 2006]
- 7.3; Pogostemon cablin [Frister 2015]

pH range:
- 5.7 (half-maximal activity); Pogostemon cablin [Munck 1990]
- 7 (dramatical reduction in activity below); Pogostemon cablin [Deguerry 2006]
- 7.7 (half-maximal activity); Pogostemon cablin [Munck 1990]
- 8 (75% of maximum activity); Pogostemon cablin [Deguerry 2006]

Temperature optimum:
- 38 °C; Pogostemon cablin [Frister 2015]
- 40 °C; Pogostemon cablin [Deguerry 2006]

Temperature range:
- 20 °C (30% of maximum activity); Pogostemon cablin [Deguerry 2006]
- 30 °C (less than 60% of maximum activity); Pogostemon cablin [Deguerry 2006]

pI:
- 5 (isoelectric focusing); Pogostemon cablin [Munck 1990]

Stability:
- unstable in crude extracts, losing 80% activity in 6 h at room temperature and 40% activity in 24 h at 0-4°C. Addition of dithiothreitol is essential, and Na2HPO4 markedly stabilizes; Pogostemon cablin [Munck 1990]

Storage:
- maximum stability in the presence of Mg2+ above 10 mM and 10% (v/v) glycerol; Pogostemon cablin [Munck 1990]

Cloning:
- expressed as fusion protein with farnesyl diphosphate synthase in Saccharomyces cerevisiae; Pogostemon cablin [Gruchattka 2015]
- expressed in Chlamydomonas reinhardtii strain UVM4; Pogostemon cablin [Lauersen 2016]
- expressed in Corynebacterium glutamicum strain ATCC 13032; Pogostemon cablin [Henke 2018]
- expressed in Escherichia coli BL21(DE3) cells; Pogostemon cablin [Frister 2015]
- expression in Eschrichia coli; Pogostemon cablin [Hartwig 2014]
- expression in Saccharomyces cerevisiae; Pogostemon cablin [Albertsen 2011]

Purification:
- HisTrap column chromatography; Pogostemon cablin [Frister 2015]
- partial; Pogostemon cablin [Croteau 1987]

Application:
- synthesis (construction of several fusion protein variants in which farnesyl diphosphate synthase of yeast has been coupled to patchoulol synthase of plant origin. Expression of the fusion proteins in Saccharomyces cerevisiae increases the production of patchoulol up to 2-fold. The fusion strategy can be used in combination with traditional metabolic engineering to further increase the production of patchoulol); Pogostemon cablin [Albertsen 2011]
- synthesis (fusion to thioredoxin and careful codon optimization of the eukaryotic sequence improves solubl expression on average by 42% in comparison to an unoptimized, His-tagged construct); Pogostemon cablin [Hartwig 2014]
- synthesis (use of a bifunctional enzymatic chimera composed as a fusion between farnesyl diphosphate synthase from yeast and patchoulol synthase from patchouli improves patchoulol production compared to that with the use of free enzymes up to 2fold. The effect is additive to improvements obtained by traditional metabolic engineering); Pogostemon cablin [Albertsen 2011]

Names used:
- PTS; Pogostemon cablin [Albertsen 2011, Yu 2015, Gruchattka 2015]
- PTS (variant 1); Pogostemon cablin [Frister 2015]
- TPS; Pogostemon cablin [Albertsen 2011]
- TPS177; Pogostemon cablin [Deguerry 2006, Yu 2015]

References:
[Deguerry 2006] Deguerry, F.; Pastore, L.; Wu, S.; Clark, A.; Chappell, J.; Schalk, M. The diverse sesquiterpene profile of patchouli, Pogostemon cablin, is correlated with a limited number of sesquiterpene synthases (2006), Arch. Biochem. Biophys., 454, 123-136.
[Albertsen 2011] Albertsen, L.; Chen, Y.; Bach, L.S.; Rattleff, S.; Maury, J.; Brix, S.; Nielsen, J.; Mortensen, U.H. Diversion of flux toward sesquiterpene production in Saccharomyces cerevisiae by fusion of host and heterologous enzymes (2011), Appl. Environ. Microbiol., 77, 1033-1040.
[Croteau 1987] Croteau, R.; Munck, S.L.; Akoh, C.C.; Fisk, H.J.; Satterwhite, D.M. Biosynthesis of the sesquiterpene patchoulol from farnesyl pyrophosphate in leaf extracts of Pogostemon cablin (patchouli): mechanistic considerations (1987), Arch. Biochem. Biophys., 256, 56-68.
[Munck 1990] Munck, S.L.; Croteau, R. Purification and characterization of the sesquiterpene cyclase patchoulol synthase from Pogostemon cablin (1990), Arch. Biochem. Biophys., 282, 58-64.
[Faraldos 2010] Faraldos, J.A.; Wu, S.; Chappell, J.; Coates, R.M. Doubly deuterium-labeled patchouli alcohol from cyclization of singly labeled [2-(2)H(1)]farnesyl diphosphate catalyzed by recombinant patchoulol synthase (2010), J. Am. Chem. Soc., 132, 2998-3008.
[Hartwig 2014] Hartwig, S.; Frister, T.; Alemdar, S.; Li, Z.; Krings, U.; Berger, R.G.; Scheper, T.; Beutel, S. Expression, purification and activity assay of a patchoulol synthase cDNA variant fused to thioredoxin in Escherichia coli (2014), Protein Expr. Purif., 97, 61-71.
[Frister 2015] Frister, T.; Hartwig, S.; Alemdar, S.; Schnatz, K.; Thoens, L.; Scheper, T.; Beutel, S. Characterisation of a recombinant patchoulol synthase variant for biocatalytic production of terpenes (2015), Appl. Biochem. Biotechnol., 176, 2185-2201 .
[Henke 2018] Henke, N.A.; Wichmann, J.; Baier, T.; Frohwitter, J.; Lauersen, K.J.; Risse, J.M.; Peters-Wendisch, P.; Kruse, O.; Wendisch, V.F. Patchoulol production with metabolically engineered Corynebacterium glutamicum (2018), Genes (Basel), 9, 219 .
[Lauersen 2016] Lauersen, K.J.; Baier, T.; Wichmann, J.; Woerdenweber, R.; Mussgnug, J.H.; Huebner, W.; Huser, T.; Kruse, O. Efficient phototrophic production of a high-value sesquiterpenoid from the eukaryotic microalga Chlamydomonas reinhardtii (2016), Metab. Eng., 38, 331-343 .
[Yu 2015] Yu, Z.X.; Wang, L.J.; Zhao, B.; Shan, C.M.; Zhang, Y.H.; Chen, D.F.; Chen, X.Y. Progressive regulation of sesquiterpene biosynthesis in Arabidopsis and Patchouli (Pogostemon cablin) by the miR156-targeted SPL transcription factors (2015), Mol. Plant, 8, 98-110 .
[Gruchattka 2015] Gruchattka, E.; Kayser, O. In vivo validation of in silico predicted metabolic engineering strategies in yeast Disruption of alpha-ketoglutarate dehydrogenase and expression of ATP-citrate lyase for terpenoid production (2015), PLoS ONE, 10, e0144981 .